Grape Seed Proanthocyanidins (part 1 of 4)
Homo sapiens, Comparative Toxicogenomics Database, MeSH C511402

Grape Seed Proanthocyanidins results in decreased expression of mRNA:
- CAT, MT1A, MT1B, MT1E, MT1F, MT1G, MT1H, MT1L, MT1M, MT1X, MT2A, SLC30A1, SLC30A10, SLC30A9, SLC39A11, SLC39A14, SLC39A3, SLC39A5, SLC39A7, SOD1 (PMID 20471814)
- DNMT1, DNMT3A, DNMT3B (PMID 22749965)
- CYP1A1, CYP1B1 (PMID 20146248)

Grape Seed Proanthocyanidins results in increased expression of mRNA:
- A2M, ALB, GCLC, GCLM, SLC30A3, SLC30A5, SLC30A6, SLC30A7, SLC39A1, SLC39A10, SLC39A13, SLC39A4, SLC39A6, SLC39A9, SOD2 (PMID 20471814)
- CDKN1A, CDKN2A, RASSF1 (PMID 22749965)
- IGF2R, PTEN (PMID 27289489)

Grape Seed Proanthocyanidins results in decreased expression of protein:
- DNMT1, DNMT3A, DNMT3B (PMID 22749965)
- FPR1 (PMID 19167369)

Grape Seed Proanthocyanidins affects the expression of:
- BCL2, MYC, TP53 (PMID 12587719)

Grape Seed Proanthocyanidins results in increased expression of protein:
- CDKN1A, CDKN2A, RASSF1 (PMID 22749965)

Grape Seed Proanthocyanidins results in decreased expression of:
- MIR17HG, MIR19A, MIR19B1 (PMID 27289489)

Grape Seed Proanthocyanidins results in decreased activity of protein:
- CYP2E1 (PMID 12587719)

Interactions in context:
- [Catechin co-treated with Grape Seed Proanthocyanidins] results in decreased expression of A1CF mRNA (PMID 24763279)
- [Catechin co-treated with Grape Seed Proanthocyanidins] results in increased expression of ABCB11 mRNA (PMID 24763279)
- [Catechin co-treated with Grape Seed Proanthocyanidins] results in decreased expression of ABCD3 mRNA (PMID 24763279)
- [Catechin co-treated with Grape Seed Proanthocyanidins] results in increased expression of ACAP3 mRNA (PMID 24763279)
- [Catechin co-treated with Grape Seed Proanthocyanidins] results in decreased expression of ACKR5 mRNA (PMID 24763279)
- [Catechin co-treated with Grape Seed Proanthocyanidins] results in increased expression of ACOT1 mRNA (PMID 24763279)
- [Catechin co-treated with Grape Seed Proanthocyanidins] results in decreased expression of ACSM4 mRNA (PMID 24763279)
- Grape Seed Proanthocyanidins inhibits the reaction [C3 protein alternative form results in increased expression of ACTA2 protein] (PMID 31874164)
- Grape Seed Proanthocyanidins inhibits the reaction [HMGB1 protein results in increased expression of ACTA2 protein] (PMID 31874164)
- Grape Seed Proanthocyanidins inhibits the reaction [TGFB1 protein results in increased expression of ACTA2 mRNA] (PMID 31874164)
- Grape Seed Proanthocyanidins inhibits the reaction [TGFB1 protein results in increased expression of ACTA2 protein] (PMID 31874164)
- [Catechin co-treated with Grape Seed Proanthocyanidins] results in increased expression of ADAD2 mRNA (PMID 24763279)
- [Catechin co-treated with Grape Seed Proanthocyanidins] results in decreased expression of ADGRB2 mRNA (PMID 24763279)
- [Catechin co-treated with Grape Seed Proanthocyanidins] results in increased expression of ADIPOR2 mRNA (PMID 24763279)
- [Catechin co-treated with Grape Seed Proanthocyanidins] results in increased expression of ADNP2 mRNA (PMID 24763279)
- [Catechin co-treated with Grape Seed Proanthocyanidins] results in increased expression of AGO1 mRNA (PMID 24763279)
- [Catechin co-treated with Grape Seed Proanthocyanidins] results in increased expression of AGO4 mRNA (PMID 24763279)
- [Catechin co-treated with Grape Seed Proanthocyanidins] results in decreased expression of AJAP1 mRNA (PMID 24763279)
- [Catechin co-treated with Grape Seed Proanthocyanidins] results in decreased expression of AKAP12 mRNA (PMID 24763279)
- Grape Seed Proanthocyanidins results in decreased phosphorylation of and results in decreased activity of AKT1 protein (PMID 27289489)
- [Catechin co-treated with Grape Seed Proanthocyanidins] results in decreased expression of ALDH3A2 mRNA (PMID 24763279)
- [Catechin co-treated with Grape Seed Proanthocyanidins] results in decreased expression of ALPK3 mRNA (PMID 24763279)
- [Catechin co-treated with Grape Seed Proanthocyanidins] results in increased expression of ALS2 mRNA (PMID 24763279)
- [Catechin co-treated with Grape Seed Proanthocyanidins] results in decreased expression of ALX1 mRNA (PMID 24763279)
- [Catechin co-treated with Grape Seed Proanthocyanidins] results in decreased expression of AMBP mRNA (PMID 24763279)
- [Catechin co-treated with Grape Seed Proanthocyanidins] results in increased expression of AMMECR1 mRNA (PMID 24763279)
- [Catechin co-treated with Grape Seed Proanthocyanidins] results in decreased expression of AMPD2 mRNA (PMID 24763279)
- [Catechin co-treated with Grape Seed Proanthocyanidins] results in increased expression of AMZ2P1 mRNA (PMID 24763279)
- [Catechin co-treated with Grape Seed Proanthocyanidins] results in decreased expression of ANAPC1 mRNA (PMID 24763279)
- [Catechin co-treated with Grape Seed Proanthocyanidins] results in decreased expression of ANGPTL2 mRNA (PMID 24763279)
- [Catechin co-treated with Grape Seed Proanthocyanidins] results in decreased expression of ANKRD20A20P mRNA (PMID 24763279)
- [Catechin co-treated with Grape Seed Proanthocyanidins] results in increased expression of ANKRD39 mRNA (PMID 24763279)
- [Catechin co-treated with Grape Seed Proanthocyanidins] results in decreased expression of ANXA13 mRNA (PMID 24763279)
- [Catechin co-treated with Grape Seed Proanthocyanidins] results in decreased expression of ANXA2R mRNA (PMID 24763279)
- [Catechin co-treated with Grape Seed Proanthocyanidins] results in increased expression of ANXA7 mRNA (PMID 24763279)
- [Catechin co-treated with Grape Seed Proanthocyanidins] results in increased expression of AOX2P mRNA (PMID 24763279)
- [Catechin co-treated with Grape Seed Proanthocyanidins] results in increased expression of AP3S1 mRNA (PMID 24763279)
- [Catechin co-treated with Grape Seed Proanthocyanidins] results in increased expression of APH1A mRNA (PMID 24763279)
- [Catechin co-treated with Grape Seed Proanthocyanidins] results in increased expression of APLN mRNA (PMID 24763279)
- [Catechin co-treated with Grape Seed Proanthocyanidins] results in decreased expression of APOB mRNA (PMID 24763279)
- [Catechin co-treated with Grape Seed Proanthocyanidins] results in increased expression of AQP3 mRNA (PMID 24763279)
- [Catechin co-treated with Grape Seed Proanthocyanidins] results in increased expression of ARFGEF3 mRNA (PMID 24763279)
- [Catechin co-treated with Grape Seed Proanthocyanidins] results in decreased expression of ARGLU1 mRNA (PMID 24763279)
- [Catechin co-treated with Grape Seed Proanthocyanidins] results in decreased expression of ARHGAP12 mRNA (PMID 24763279)
- [Catechin co-treated with Grape Seed Proanthocyanidins] results in decreased expression of ARMC10 mRNA (PMID 24763279)
- [Catechin co-treated with Grape Seed Proanthocyanidins] results in decreased expression of ARMS2 mRNA (PMID 24763279)
- [Catechin co-treated with Grape Seed Proanthocyanidins] results in decreased expression of ARPIN mRNA (PMID 24763279)
- [Catechin co-treated with Grape Seed Proanthocyanidins] results in decreased expression of ARSK mRNA (PMID 24763279)
- [Catechin co-treated with Grape Seed Proanthocyanidins] results in decreased expression of ASAP3 mRNA (PMID 24763279)
- [Catechin co-treated with Grape Seed Proanthocyanidins] results in decreased expression of ASXL2 mRNA (PMID 24763279)
- [Catechin co-treated with Grape Seed Proanthocyanidins] results in increased expression of ATF6 mRNA (PMID 24763279)
- [Catechin co-treated with Grape Seed Proanthocyanidins] results in decreased expression of ATP13A1 mRNA (PMID 24763279)
- [Catechin co-treated with Grape Seed Proanthocyanidins] results in increased expression of ATP2B3 mRNA (PMID 24763279)
- [Catechin co-treated with Grape Seed Proanthocyanidins] results in decreased expression of ATP5MC3 mRNA (PMID 24763279)
- [Catechin co-treated with Grape Seed Proanthocyanidins] results in increased expression of ATP5ME mRNA (PMID 24763279)
- [Catechin co-treated with Grape Seed Proanthocyanidins] results in decreased expression of ATP6AP1L mRNA (PMID 24763279)
- [Catechin co-treated with Grape Seed Proanthocyanidins] results in increased expression of ATPAF1 mRNA (PMID 24763279)
- [Catechin co-treated with Grape Seed Proanthocyanidins] results in decreased expression of AVIL mRNA (PMID 24763279)
- [Catechin co-treated with Grape Seed Proanthocyanidins] results in decreased expression of B3GALT2 mRNA (PMID 24763279)
- [Catechin co-treated with Grape Seed Proanthocyanidins] results in decreased expression of BAG1 mRNA (PMID 24763279)
- [Catechin co-treated with Grape Seed Proanthocyanidins] results in decreased expression of BAIAP2-DT mRNA (PMID 24763279)
- [Catechin co-treated with Grape Seed Proanthocyanidins] results in decreased expression of BARD1 mRNA (PMID 24763279)
- [Catechin co-treated with Grape Seed Proanthocyanidins] results in increased expression of BAZ1A mRNA (PMID 24763279)
- [Catechin co-treated with Grape Seed Proanthocyanidins] results in increased expression of BCAS2 mRNA (PMID 24763279)
- [Catechin co-treated with Grape Seed Proanthocyanidins] results in increased expression of BDNF-AS mRNA (PMID 24763279)
- [Catechin co-treated with Grape Seed Proanthocyanidins] results in decreased expression of BHLHE22 mRNA (PMID 24763279)
- [Catechin co-treated with Grape Seed Proanthocyanidins] results in increased expression of BLTP3B mRNA (PMID 24763279)
- [Catechin co-treated with Grape Seed Proanthocyanidins] results in decreased expression of BRF1 mRNA (PMID 24763279)
- [Catechin co-treated with Grape Seed Proanthocyanidins] results in increased expression of BRWD1 mRNA (PMID 24763279)
- [Catechin co-treated with Grape Seed Proanthocyanidins] results in decreased expression of BSDC1 mRNA (PMID 24763279)
- [Catechin co-treated with Grape Seed Proanthocyanidins] results in decreased expression of BTBD8 mRNA (PMID 24763279)
- [Catechin co-treated with Grape Seed Proanthocyanidins] results in decreased expression of BTN3A1 mRNA (PMID 24763279)
- [Catechin co-treated with Grape Seed Proanthocyanidins] results in decreased expression of BZW2 mRNA (PMID 24763279)
- [Catechin co-treated with Grape Seed Proanthocyanidins] results in decreased expression of C11ORF16 mRNA (PMID 24763279)
- [Catechin co-treated with Grape Seed Proanthocyanidins] results in decreased expression of C16ORF46 mRNA (PMID 24763279)
- [Catechin co-treated with Grape Seed Proanthocyanidins] results in increased expression of C1QTNF1 mRNA (PMID 24763279)
- [Catechin co-treated with Grape Seed Proanthocyanidins] results in increased expression of C22ORF39 mRNA (PMID 24763279)
- [Catechin co-treated with Grape Seed Proanthocyanidins] results in decreased expression of C2CD2L mRNA (PMID 24763279)
- [Catechin co-treated with Grape Seed Proanthocyanidins] results in increased expression of C2ORF69 mRNA (PMID 24763279)
- [Catechin co-treated with Grape Seed Proanthocyanidins] results in increased expression of C3 mRNA (PMID 24763279)
- Grape Seed Proanthocyanidins inhibits the reaction [C3 protein alternative form affects the localization of HMGB1 protein] (PMID 31874164)
- Grape Seed Proanthocyanidins inhibits the reaction [C3 protein alternative form results in increased expression of FN1 protein] (PMID 31874164)
- Grape Seed Proanthocyanidins inhibits the reaction [C3 protein alternative form results in increased expression of IL1B mRNA] (PMID 31874164)
- Grape Seed Proanthocyanidins inhibits the reaction [C3 protein alternative form results in increased expression of IL6 mRNA] (PMID 31874164)
- Grape Seed Proanthocyanidins inhibits the reaction [C3 protein alternative form results in increased expression of TGFB1 protein] (PMID 31874164)
- Grape Seed Proanthocyanidins inhibits the reaction [C3 protein alternative form results in increased expression of TNF mRNA] (PMID 31874164)
- [Catechin co-treated with Grape Seed Proanthocyanidins] results in increased expression of C3ORF22 mRNA (PMID 24763279)
- [Catechin co-treated with Grape Seed Proanthocyanidins] results in increased expression of C4ORF46 mRNA (PMID 24763279)
- [Catechin co-treated with Grape Seed Proanthocyanidins] results in increased expression of C8ORF58 mRNA (PMID 24763279)
- [Catechin co-treated with Grape Seed Proanthocyanidins] results in decreased expression of C8ORF82 mRNA (PMID 24763279)
- [Catechin co-treated with Grape Seed Proanthocyanidins] results in decreased expression of CADM4 mRNA (PMID 24763279)
- [Catechin co-treated with Grape Seed Proanthocyanidins] results in decreased expression of CALN1 mRNA (PMID 24763279)
- [Catechin co-treated with Grape Seed Proanthocyanidins] results in increased expression of CAPZA1 mRNA (PMID 24763279)
- [Catechin co-treated with Grape Seed Proanthocyanidins] results in decreased expression of CARD11 mRNA (PMID 24763279)
- [Catechin co-treated with Grape Seed Proanthocyanidins] results in decreased expression of CARMIL2 mRNA (PMID 24763279)
- [Catechin co-treated with Grape Seed Proanthocyanidins] results in increased expression of CASC15 mRNA (PMID 24763279)
- [Catechin co-treated with Grape Seed Proanthocyanidins] results in decreased expression of CASP10 mRNA (PMID 24763279)
- [Catechin co-treated with Grape Seed Proanthocyanidins] results in increased expression of CASP2 mRNA (PMID 24763279)
- Grape Seed Proanthocyanidins inhibits the reaction [Arsenic Trioxide results in decreased expression of CAT protein] (PMID 28803342)
- [Catechin co-treated with Grape Seed Proanthocyanidins] results in increased expression of CBX1 mRNA (PMID 24763279)
- [Catechin co-treated with Grape Seed Proanthocyanidins] results in decreased expression of CCDC102B mRNA (PMID 24763279)
- [Catechin co-treated with Grape Seed Proanthocyanidins] results in decreased expression of CCDC107 mRNA (PMID 24763279)
- [Catechin co-treated with Grape Seed Proanthocyanidins] results in increased expression of CCDC138 mRNA (PMID 24763279)
- [Catechin co-treated with Grape Seed Proanthocyanidins] results in decreased expression of CCDC142 mRNA (PMID 24763279)
- [Catechin co-treated with Grape Seed Proanthocyanidins] results in increased expression of CCDC144A mRNA (PMID 24763279)
- [Catechin co-treated with Grape Seed Proanthocyanidins] results in increased expression of CCDC6 mRNA (PMID 24763279)
- [Catechin co-treated with Grape Seed Proanthocyanidins] results in decreased expression of CCDC7 mRNA (PMID 24763279)
- [Catechin co-treated with Grape Seed Proanthocyanidins] results in increased expression of CCN2 mRNA (PMID 24763279)
- [Catechin co-treated with Grape Seed Proanthocyanidins] results in decreased expression of CCNA1 mRNA (PMID 24763279)
- [Catechin co-treated with Grape Seed Proanthocyanidins] results in increased expression of CCNB1 mRNA (PMID 24763279)
- [Catechin co-treated with Grape Seed Proanthocyanidins] results in decreased expression of CCNE2 mRNA (PMID 24763279)
- [Catechin co-treated with Grape Seed Proanthocyanidins] results in decreased expression of CCNH mRNA (PMID 24763279)
- [Catechin co-treated with Grape Seed Proanthocyanidins] results in increased expression of CD19 mRNA (PMID 24763279)
- [Catechin co-treated with Grape Seed Proanthocyanidins] results in decreased expression of CD244 mRNA (PMID 24763279)
- [Catechin co-treated with Grape Seed Proanthocyanidins] results in increased expression of CD58 mRNA (PMID 24763279)
- [Catechin co-treated with Grape Seed Proanthocyanidins] results in increased expression of CD99L2 mRNA (PMID 24763279)
- [Catechin co-treated with Grape Seed Proanthocyanidins] results in decreased expression of CDC20B mRNA (PMID 24763279)
- [Catechin co-treated with Grape Seed Proanthocyanidins] results in increased expression of CDC42 mRNA (PMID 24763279)
- [Catechin co-treated with Grape Seed Proanthocyanidins] results in decreased expression of CDX4 mRNA (PMID 24763279)
- [Catechin co-treated with Grape Seed Proanthocyanidins] results in increased expression of CELA3A mRNA (PMID 24763279)
- [Catechin co-treated with Grape Seed Proanthocyanidins] results in decreased expression of CFAP141 mRNA (PMID 24763279)
- [Catechin co-treated with Grape Seed Proanthocyanidins] results in decreased expression of CFAP47 mRNA (PMID 24763279)
- [Catechin co-treated with Grape Seed Proanthocyanidins] results in decreased expression of CFAP65 mRNA (PMID 24763279)
- [Catechin co-treated with Grape Seed Proanthocyanidins] results in increased expression of CFAP97D1 mRNA (PMID 24763279)
- [Catechin co-treated with Grape Seed Proanthocyanidins] results in decreased expression of CHKB mRNA (PMID 24763279)
- [Catechin co-treated with Grape Seed Proanthocyanidins] results in increased expression of CHRD mRNA (PMID 24763279)
- [Catechin co-treated with Grape Seed Proanthocyanidins] results in increased expression of CHRNE mRNA (PMID 24763279)
- [Catechin co-treated with Grape Seed Proanthocyanidins] results in decreased expression of CHST10 mRNA (PMID 24763279)
- [Catechin co-treated with Grape Seed Proanthocyanidins] results in increased expression of CLCNKB mRNA (PMID 24763279)
- [Catechin co-treated with Grape Seed Proanthocyanidins] results in increased expression of CLDN16 mRNA (PMID 24763279)
- [Catechin co-treated with Grape Seed Proanthocyanidins] results in decreased expression of CLDN22 mRNA (PMID 24763279)
- [Catechin co-treated with Grape Seed Proanthocyanidins] results in decreased expression of CLEC12A mRNA (PMID 24763279)
- [Catechin co-treated with Grape Seed Proanthocyanidins] results in increased expression of CLEC4E mRNA (PMID 24763279)
- [Catechin co-treated with Grape Seed Proanthocyanidins] results in increased expression of CLIP4 mRNA (PMID 24763279)
- [Catechin co-treated with Grape Seed Proanthocyanidins] results in decreased expression of CLUHP3 mRNA (PMID 24763279)
- [Catechin co-treated with Grape Seed Proanthocyanidins] results in decreased expression of CNBD1 mRNA (PMID 24763279)
- [Catechin co-treated with Grape Seed Proanthocyanidins] results in decreased expression of CNKSR2 mRNA (PMID 24763279)
- [Catechin co-treated with Grape Seed Proanthocyanidins] results in decreased expression of CNNM2 mRNA (PMID 24763279)
- [Catechin co-treated with Grape Seed Proanthocyanidins] results in decreased expression of CNPY2 mRNA (PMID 24763279)
- Grape Seed Proanthocyanidins inhibits the reaction [TGFB1 protein results in increased expression of COL1A1 mRNA] (PMID 31874164)
- [Catechin co-treated with Grape Seed Proanthocyanidins] results in decreased expression of COL25A1-DT mRNA (PMID 24763279)
- [Catechin co-treated with Grape Seed Proanthocyanidins] results in increased expression of COLCA1 mRNA (PMID 24763279)
- [Catechin co-treated with Grape Seed Proanthocyanidins] results in decreased expression of COMMD4 mRNA (PMID 24763279)
- [Catechin co-treated with Grape Seed Proanthocyanidins] results in decreased expression of COMTD1 mRNA (PMID 24763279)
- [Catechin co-treated with Grape Seed Proanthocyanidins] results in increased expression of COX4I1 mRNA (PMID 24763279)
- [Catechin co-treated with Grape Seed Proanthocyanidins] results in increased expression of COXFA4L3 mRNA (PMID 24763279)
- [Catechin co-treated with Grape Seed Proanthocyanidins] results in increased expression of CRHR1 mRNA (PMID 24763279)
- [Catechin co-treated with Grape Seed Proanthocyanidins] results in decreased expression of CROCCP2 mRNA (PMID 24763279)
- [Catechin co-treated with Grape Seed Proanthocyanidins] results in decreased expression of CRYZL1 mRNA (PMID 24763279)
- [Catechin co-treated with Grape Seed Proanthocyanidins] results in decreased expression of CSHL1 mRNA (PMID 24763279)
- [Catechin co-treated with Grape Seed Proanthocyanidins] results in decreased expression of CSMD2 mRNA (PMID 24763279)
- [Catechin co-treated with Grape Seed Proanthocyanidins] results in increased expression of CSTPP1 mRNA (PMID 24763279)
- [Catechin co-treated with Grape Seed Proanthocyanidins] results in decreased expression of CTAGE4 mRNA (PMID 24763279)
- [Catechin co-treated with Grape Seed Proanthocyanidins] results in decreased expression of CTNNAL1 mRNA (PMID 24763279)
- [Catechin co-treated with Grape Seed Proanthocyanidins] results in increased expression of CTNND2 mRNA (PMID 24763279)
- [Catechin co-treated with Grape Seed Proanthocyanidins] results in decreased expression of CXCL12 mRNA (PMID 24763279)
- [Catechin co-treated with Grape Seed Proanthocyanidins] results in decreased expression of CYB561D1 mRNA (PMID 24763279)
- [Catechin co-treated with Grape Seed Proanthocyanidins] results in decreased expression of CYB561D2 mRNA (PMID 24763279)
- Grape Seed Proanthocyanidins inhibits the reaction [4-(N-methyl-N-nitrosamino)-1-(3-pyridyl)-1-butanone results in increased expression of CYP1A1 mRNA] (PMID 20146248)
- Grape Seed Proanthocyanidins inhibits the reaction [[Benzo(a)pyrene co-treated with 4-(N-methyl-N-nitrosamino)-1-(3-pyridyl)-1-butanone] results in increased expression of CYP1A1 mRNA] (PMID 20146248)
- Grape Seed Proanthocyanidins inhibits the reaction [Benzo(a)pyrene results in increased expression of CYP1A1 mRNA] (PMID 20146248)
- Grape Seed Proanthocyanidins inhibits the reaction [Benzo(a)pyrene results in increased expression of CYP1A1 protein] (PMID 20146248)
- Grape Seed Proanthocyanidins inhibits the reaction [4-(N-methyl-N-nitrosamino)-1-(3-pyridyl)-1-butanone results in increased expression of CYP1B1 mRNA] (PMID 20146248)
- Grape Seed Proanthocyanidins inhibits the reaction [Benzo(a)pyrene results in increased expression of CYP1B1 mRNA] (PMID 20146248)
- [Catechin co-treated with Grape Seed Proanthocyanidins] results in decreased expression of CYP2E1 mRNA (PMID 24763279)
- [Catechin co-treated with Grape Seed Proanthocyanidins] results in decreased expression of CYP2R1 mRNA (PMID 24763279)
- [Catechin co-treated with Grape Seed Proanthocyanidins] results in increased expression of CYP4F30P mRNA (PMID 24763279)
- [Catechin co-treated with Grape Seed Proanthocyanidins] results in decreased expression of DAP3 mRNA (PMID 24763279)
- [Catechin co-treated with Grape Seed Proanthocyanidins] results in increased expression of DAZAP2 mRNA (PMID 24763279)
- [Catechin co-treated with Grape Seed Proanthocyanidins] results in decreased expression of DCHS2 mRNA (PMID 24763279)
- [Catechin co-treated with Grape Seed Proanthocyanidins] results in decreased expression of DDOST mRNA (PMID 24763279)
- [Catechin co-treated with Grape Seed Proanthocyanidins] results in increased expression of DDX20 mRNA (PMID 24763279)
- [Catechin co-treated with Grape Seed Proanthocyanidins] results in increased expression of DEDD mRNA (PMID 24763279)
- [Catechin co-treated with Grape Seed Proanthocyanidins] results in increased expression of DEFA10P mRNA (PMID 24763279)
- [Catechin co-treated with Grape Seed Proanthocyanidins] results in decreased expression of DEFB113 mRNA (PMID 24763279)
- [Catechin co-treated with Grape Seed Proanthocyanidins] results in decreased expression of DELE1 mRNA (PMID 24763279)
- [Catechin co-treated with Grape Seed Proanthocyanidins] results in increased expression of DENND2C mRNA (PMID 24763279)
- [Catechin co-treated with Grape Seed Proanthocyanidins] results in decreased expression of DENND5B mRNA (PMID 24763279)
- [Catechin co-treated with Grape Seed Proanthocyanidins] results in increased expression of DHCR7 mRNA (PMID 24763279)
- [Catechin co-treated with Grape Seed Proanthocyanidins] results in increased expression of DIO3 mRNA (PMID 24763279)
- [Catechin co-treated with Grape Seed Proanthocyanidins] results in decreased expression of DIPK1A mRNA (PMID 24763279)
- [Catechin co-treated with Grape Seed Proanthocyanidins] results in increased expression of DIRAS1 mRNA (PMID 24763279)
- [Catechin co-treated with Grape Seed Proanthocyanidins] results in decreased expression of DIS3L2 mRNA (PMID 24763279)
- [Catechin co-treated with Grape Seed Proanthocyanidins] results in decreased expression of DNAAF1 mRNA (PMID 24763279)
- [Catechin co-treated with Grape Seed Proanthocyanidins] results in decreased expression of DNAJC9 mRNA (PMID 24763279)
- [Catechin co-treated with Grape Seed Proanthocyanidins] results in increased expression of DNMT3B mRNA (PMID 24763279)
- [Catechin co-treated with Grape Seed Proanthocyanidins] results in increased expression of DOP1A mRNA (PMID 24763279)
- [Catechin co-treated with Grape Seed Proanthocyanidins] results in increased expression of DPF3 mRNA (PMID 24763279)
- [Catechin co-treated with Grape Seed Proanthocyanidins] results in decreased expression of DPY19L2P1 mRNA (PMID 24763279)
- [Catechin co-treated with Grape Seed Proanthocyanidins] results in decreased expression of DPY19L4 mRNA (PMID 24763279)
- [Catechin co-treated with Grape Seed Proanthocyanidins] results in increased expression of DR1 mRNA (PMID 24763279)
- [Catechin co-treated with Grape Seed Proanthocyanidins] results in increased expression of DRC7 mRNA (PMID 24763279)
- [Catechin co-treated with Grape Seed Proanthocyanidins] results in increased expression of DSCR10 mRNA (PMID 24763279)
- [Catechin co-treated with Grape Seed Proanthocyanidins] results in increased expression of DUSP1 mRNA (PMID 24763279)
- [Catechin co-treated with Grape Seed Proanthocyanidins] results in decreased expression of DUSP12 mRNA (PMID 24763279)
- [Catechin co-treated with Grape Seed Proanthocyanidins] results in increased expression of DYNLT4 mRNA (PMID 24763279)
- [Catechin co-treated with Grape Seed Proanthocyanidins] results in decreased expression of ECHDC2 mRNA (PMID 24763279)
- [Catechin co-treated with Grape Seed Proanthocyanidins] results in increased expression of ECHS1 mRNA (PMID 24763279)
- [Catechin co-treated with Grape Seed Proanthocyanidins] results in decreased expression of EEF1B2 mRNA (PMID 24763279)
- [Catechin co-treated with Grape Seed Proanthocyanidins] results in increased expression of EGLN1 mRNA (PMID 24763279)
- [Catechin co-treated with Grape Seed Proanthocyanidins] results in decreased expression of EIF4E1B mRNA (PMID 24763279)
